# Propenidazole (INN)
KEGG drug D07430

[Properties]
* Formula: C11H13N3O5
* Exact mass: 267.0855
* Mol weight: 267.24

[Efficacy]
* Antiprotozoal

[Class]
* Antiparasitic
* DG01884  Imidazole antiprotozoal

[Classification]
* Anatomical Therapeutic Chemical (ATC) classification > G GENITO URINARY SYSTEM AND SEX HORMONES > G01 GYNECOLOGICAL ANTIINFECTIVES AND ANTISEPTICS > G01A ANTIINFECTIVES AND ANTISEPTICS, EXCL. COMBINATIONS WITH CORTICOSTEROIDS > G01AF Imidazole derivatives > G01AF14 Propenidazole
* Anatomical Therapeutic Chemical (ATC) classification > P ANTIPARASITIC PRODUCTS, INSECTICIDES AND REPELLENTS > P01 ANTIPROTOZOALS > P01A AGENTS AGAINST AMOEBIASIS AND OTHER PROTOZOAL DISEASES > P01AB Nitroimidazole derivatives > P01AB05 Propenidazole
* Drug groups > Antiparasitic > DG01884  Imidazole antiprotozoal
* Antimicrobials > Antiparasitics > Agents against Amebiasis and other antiprotozoals > Nitroimidazole derivatives

[Comment]
* Nitroimidazole derivative
* ATC code: G01AF14 P01AB05

[Cross-references]
* CAS: 76448-31-2
* PubChem: 51091763
* LigandBox: D07430
